MNXR153377: reaction in the MetaNetX namespace

Reaction: 5-amino-6-(D-ribitylamino)uracil (MNXM1371813) + 3-(4-hydroxyphenyl)pyruvate (MNXM153) + 2 NADP(+) (MNXM5) + H2O (WATER) = oxalate (MNXM291) + NH4(+) (MNXM729302) + 7,8-didemethyl-8-hydroxy-5-deazariboflavin (MNXM732222) + 2 NADPH (MNXM738702)
Not balanced or not checked.
Compounds:
- 5-amino-6-(D-ribitylamino)uracil (MNXM1371813; chebi:15934), C9H16N4O6, charge 0, SMILES NC1=C(NC[C@H](O)[C@H](O)[C@H](O)CO)NC(=O)NC1=O
- 3-(4-hydroxyphenyl)pyruvate (MNXM153; chebi:36242), C9H7O4, charge -1, SMILES O=C([O-])C(=O)CC1=CC=C(O)C=C1
- NADP(+) (MNXM5; chebi:58349), C21H25N7O17P3, charge -3, SMILES NC(=O)C1=CC=C[N+]([C@@H]2O[C@H](COP(=O)([O-])OP(=O)([O-])OC[C@H]3O[C@@H](N4C=NC5=C4N=CN=C5N)[C@H](OP(=O)([O-])[O-])[C@@H]3O)[C@@H](O)[C@H]2O)=C1
- H2O (WATER; mnx:WATER), H2O, charge 0, SMILES [H]O[H]
- oxalate (MNXM291; chebi:30623), C2O4, charge -2, SMILES O=C([O-])C(=O)[O-]
- NH4(+) (MNXM729302; chebi:28938), H4N, charge 1, SMILES [H][N+]([H])([H])[H]
- 7,8-didemethyl-8-hydroxy-5-deazariboflavin (MNXM732222; biggM:ddhrb)
- NADPH (MNXM738702; chebi:57783), C21H26N7O17P3, charge -4, SMILES NC(=O)C1=CN([C@@H]2O[C@H](COP(=O)([O-])OP(=O)([O-])OC[C@H]3O[C@@H](N4C=NC5=C4N=CN=C5N)[C@H](OP(=O)([O-])[O-])[C@@H]3O)[C@@H](O)[C@H]2O)C=CC1

The same reaction in each source database:
- BiGG DMHDRFS: 2 H+ + 2 Nicotinamide adenine dinucleotide phosphate - reduced + Ammonium + Oxalate + 7,8-didemethyl-8-hydroxy-5-deazariboflavin = 3-(4-Hydroxyphenyl)pyruvate + 4-(1-D-Ribitylamino)-5-aminouracil + H2O H2O + 2 Nicotinamide adenine dinucleotide phosphate
